ZZEF1 (Homo sapiens): relations recorded in Comparative Toxicogenomics Database
Pathway Commons computed the links between genes from records about chemicals. Many just mean that two genes share a chemical or a treatment in the cited papers.

ZZEF1 has its expression controlled by INS [PMID 28628672].
ZZEF1 has its state changed by AQP7 [PMID 11972053, 32406909]; AQP9 [PMID 11972053, 19341753, 32406909]; AS3MT [PMID 28537708, 32406909]; CTSL [PMID 23968587, 32406909]; GSTO1 [PMID 16930657, 32406909]; PNP [PMID 12928150, 19248796, 32406909]; SLCO1B1 [PMID 16479312, 32406909].
ZZEF1 is affected by 2-methylcholine [PMID 21179406]; 3-isobutyl-1-methyl-7H-xanthine [PMID 28628672]; 4,4'-sulfonyldiphenol [PMID 28628672]; CGP 52608 [PMID 28238834]; Selenium [PMID 19244175]; Vitamin E [PMID 19244175]; aflatoxin B1 [PMID 30157460]; aristolochic acid A [PMID 33212167]; arsenite(3-) [PMID 32406909]; atrazine [PMID 22378314, 31315571]; benzo[a]pyrene [PMID 26238291, 27901495, 30157460]; benzo[e]pyrene [PMID 30157460]; bisphenol A [PMID 31601247]; bisphenol F [PMID 28628672]; caffeine [PMID 35688186]; cisplatin [PMID 27392435, 27594783]; cobalt dichloride [PMID 19376846]; coumarin [PMID 35688186]; dexamethasone [PMID 28628672]; indometacin [PMID 28628672]; ivermectin [PMID 32959892]; methapyrilene [PMID 30157460]; methotrexate [PMID 24449571]; methyl methanesulfonate [PMID 23649840]; ozone [PMID 35430440].
ZZEF1 is affected by paracetamol [PMID 21420995]; sunitinib [PMID 31533062]; valproic acid [PMID 23179753].
ZZEF1 is in a complex with G3BP1; RORA.